Target: CLOCK
Organism: Homo sapiens
Identifier: O15516
Protein name: Circadian locomoter output cycles protein kaput

Regulation collected from pathway and interaction resources:
1. BMAL1 (Basic helix-loop-helix ARNT-like protein 1) inhibits CLOCK [BioGRID, Cui2007, HINT, HPRD, HuRI, IntAct, Lit-BM-17, SPIKE, Wang; PMID 19922678, 20551151, 26164627, 11018023, 11439184, 14701734, 23229515, 23555304, 28388406, 30287810, 33961781, 9989497, 31515488, 32296183, 9576906]
2. CRY1 (Cryptochrome-1) inhibits CLOCK [HINT, Wang; PMID 23555304, 28388406, 32538895]
3. GSK3B (Glycogen synthase kinase-3 beta) inhibits CLOCK [PhosphoSite, SIGNOR, Sparser, iPTMnet; PMID 19946213, 33324245, 33846572]
4. CDK5 (Cyclin-dependent kinase 5) activates CLOCK [PhosphoSite, REACH, RLIMS-P, SIGNOR, Sparser, iPTMnet; PMID 24235147, 34814918]
5. Signalling regulators without a cited paper, each inhibits CLOCK: CRY2, NR1D1, PER2, TIMELESS [Wang]
6. Signalling regulators without a cited paper, each activates (majority of sources) or inhibits CLOCK: PER1 [Cui2007, Wang]
7. AR (Androgen receptor) regulates transcription of CLOCK [HTRIdb; PMID 20610535]
8. KAT2B (Histone acetyltransferase KAT2B) induces transcription of CLOCK [TRRUST; PMID 14645221]
9. NR1D1 (Nuclear receptor subfamily 1 group D member 1) represses transcription of CLOCK [ExTRI, NTNU.Curated, Pavlidis2021; PMID 21479263]
10. PASD1 (Circadian clock protein PASD1) represses transcription of CLOCK [GOA; PMID 25936801]
11. RAI1 (Retinoic acid-induced protein 1) induces transcription of CLOCK [SIGNOR; PMID 22578325]
12. hsa-miR-141-3p targets the mRNA of CLOCK [miR2Disease, miRTarBase, miRecords; PMID 15131085, 16762633]
13. hsa-miR-124-3p targets the mRNA of CLOCK [miRTarBase; PMID 23792158]
14. hsa-miR-17-5p targets the mRNA of CLOCK [miRTarBase; PMID 27440219]
15. hsa-miR-182-5p targets the mRNA of CLOCK [miRTarBase; PMID 20656788]
16. hsa-miR-19b-3p targets the mRNA of CLOCK [miRTarBase; PMID 31569141]
17. hsa-miR-34a targets the mRNA of CLOCK [miRTarBase; PMID 37561715]
18. Phosphorylation at Ser427 by GSK3B [PhosphoSite, SIGNOR, Sparser; PMID 33324245, 33846572, 19946213]
19. Phosphorylation at Thr451 by CDK5 [PhosphoSite, REACH, SIGNOR, Sparser; PMID 24235147, 34814918]
20. Phosphorylation at Thr461 by CDK5 [PhosphoSite, REACH, RLIMS-P, SIGNOR, Sparser; PMID 24235147, 34814918]
21. Binding partners, no direction known: BMAL2 [HINT, HPRD, HuRI, IntAct, Lit-BM-17, SPIKE; PMID 11018023, 14701734, 33961781, 10864977, 32296183]; CIPC [HINT, Lit-BM-17; PMID 23555304, 33961781, 26186194]; NPAS2 [HINT, Wang; PMID 23555304, 33961781]; RARA [Lit-BM-17, SPIKE; PMID 11439184]

Intercellular roles and location: intracellular, receptor
SIGNOR pathways: Circadian clock